TRNA-queuosine biosynthesis in Levilactobacillus brevis (strain ATCC 367 / BCRC 12310 / CIP 105137 / JCM 1170 / LMG 11437 / NCIMB 947 / NCTC 947) (Lactobacillus brevis)

Class: tRNA modification

Member: S-adenosylmethionine:tRNA ribosyltransferase-isomerase, gene queA (LVIS_1229), UniProt Q03R37, EC 2.4.99.17
  7-aminomethyl-7-carbaguanosine(34) in tRNA + S-adenosyl-L-methionine = epoxyqueuosine(34) in tRNA + adenine + L-methionine + 2 H(+) [RHEA:32155]
  Location: Cytoplasm
  Function: Transfers and isomerizes the ribose moiety from AdoMet to the 7-aminomethyl group of 7-deazaguanine (preQ1-tRNA) to give epoxyqueuosine (oQ-tRNA).
  Evidence for the pathway: by sequence model
